Pathway: peptidoglycan recycling
Organism: Legionella pneumophila (strain Corby)

Class: Cell wall biogenesis

Member: Anhydro-N-acetylmuramic acid kinase, gene anmK (LPC_0819), UniProt A5IBP5, EC 2.7.1.170
  1,6-anhydro-N-acetyl-beta-muramate + ATP + H2O = N-acetyl-D-muramate 6-phosphate + ADP + H(+) [RHEA:24952]
  Evidence for the pathway: by sequence model
